Organism: Pseudomonas aeruginosa PAO1
Source: PAMDB

## Proteins
Malate synthase G (glcB, PA0482); Glycolate oxidase subunit glcD (glcD, PA5355); Glycolate oxidase subunit glcE (glcE, PA5354); Glycolate oxidase iron-sulfur subunit (glcF, PA5353)

## Metabolites
glycolate; glyoxylate; H2O; acetyl-CoA; H+; (S)-malate; coenzyme+A

Pathway: glycolate and glyoxylate degradation II (GLYOXDEG-PWY)